Hyp(4-b1)Ara(2-b1)Ara (cpd30117) in ModelSEED biochemistry

Formed in:
- UDP-L-arabinose + Hyp(4-b1)Ara <=> UDP + Hyp(4-b1)Ara(2-b1)Ara (rxn35334)
Consumed in:
- UDP-galactose + Hyp(4-b1)Ara(2-b1)Ara <=> UDP + Hyp(4-b1)Ara(2-b1)Ara(2-a1)Gal (rxn35322)
- UDP-galactose + Hyp(4-b1)Ara(2-b1)Ara <=> UDP + Hyp(4-b1)Ara[(2-b1)Ara](3-a1)Gal (rxn35330)
- UDP-L-arabinose + Hyp(4-b1)Ara(2-b1)Ara <=> UDP + Hyp(4-b1)Ara(2-b1)Ara(2-b1)Ara (rxn35337)